A drug group

Class
- Immunological agent
- DG03129  Calcineurin inhibitor
- Anti-inflammatory
- DG01985  Disease modifying anti-rheumatic drug (DMARD)
- Metabolizing enzyme substrate
- DG01633  CYP3A/CYP3A4 substrate
- DG02913  CYP3A4 substrate

The drug group described above: Tacrolimus
KEGG drug group DG00439

Members
- D08556  Tacrolimus (INN)
- D00107  Tacrolimus (USP/INN); Tacrolimus hydrate (JP19)  <JP/US>

Comment
- ATC code: D11AH01 L04AD02
